Organism: not recorded
EC: 4.2.3.124 

Reactions catalysed
Glucose 6-phosphate <=> 2-Deoxy-scyllo-inosose + Phosphate

Enzyme or complex: 2-deoxy-scyllo-inosose synthase (kanC)